Chorismate biosynthesis in Francisella tularensis subsp. tularensis (strain FSC 198)

Class: Metabolic intermediate biosynthesis

Sub-pathway: chorismate from D-erythrose 4-phosphate and phosphoenolpyruvate
Step 2 of 7: 3-dehydroquinate synthase, gene aroB (FTF1154c), UniProt Q14H73, EC 4.2.3.4
  7-phospho-2-dehydro-3-deoxy-D-arabino-heptonate = 3-dehydroquinate + phosphate [RHEA:21968]
  Cofactors: Co(2+), Zn(2+), NAD(+)
  Location: Cytoplasm
  Function: Catalyzes the conversion of 3-deoxy-D-arabino-heptulosonate 7-phosphate (DAHP) to dehydroquinate (DHQ).
  Evidence for the pathway: by sequence model
Step 3 of 7: 3-dehydroquinate dehydratase, gene aroQ (FTF0471), UniProt Q14IY5, EC 4.2.1.10
  3-dehydroquinate = 3-dehydroshikimate + H2O [RHEA:21096]
  Evidence for the pathway: by sequence model
Step 5 of 7: Shikimate kinase, gene aroK (FTF1155c), UniProt Q14H72, EC 2.7.1.71
  shikimate + ATP = 3-phosphoshikimate + ADP + H(+) [RHEA:13121]
  Cofactors: Mg(2+)
  Location: Cytoplasm
  Function: Catalyzes the specific phosphorylation of the 3-hydroxyl group of shikimic acid using ATP as a cosubstrate.
  Evidence for the pathway: by sequence model
Step 7 of 7: Chorismate synthase, gene aroC (FTF0876c), UniProt Q14HW8, EC 4.2.3.5
  5-O-(1-carboxyvinyl)-3-phosphoshikimate = chorismate + phosphate [RHEA:21020]
  Cofactors: FMNH2
  Function: Catalyzes the anti-1,4-elimination of the C-3 phosphate and the C-6 proR hydrogen from 5-enolpyruvylshikimate-3-phosphate (EPSP) to yield chorismate, which is the branch point compound that serves as the starting substrate for the three terminal pathways of aromatic amino acid biosynthesis. This reaction introduces a second double bond into the aromatic ring system.
  Evidence for the pathway: by sequence model
